Pathway figure: Immune microenvironment characteristics and therapeutic strategies in HPV-positive OPSCC
Paper: HPV-specific innovations and controversies in therapeutic strategies for HPV-associated oropharyngeal carcinoma. Yulun He, et al. Front Immunol. 2026 Jun 01;17(NA). PMC13265459, F2

Caption: Immune microenvironment characteristics and therapeutic strategies in HPV-positive OPSCC. This figure illustrates the “virus-host” interaction landscape and targeted immunotherapeutic approaches. Left (Tumor Cell & Signaling): HPV-positive tumor cells continuously express viral oncoproteins E6 and E7, which are processed into antigen peptides and presented via MHC-I molecules, serving as specific targets. These tumors often exhibit elevated PD-L1 expression and defects in DNA repair (DSB), which can activate the cGAS-STING pathway—a mechanism that synergizes with radiotherapy to enhance immunogenicity. Middle (Immune Reactivation): ICIs (Anti-PD-1/PD-L1) block the inhibitory axis, reactivating CD8+ T cells to recognize and eliminate tumor cells. Right (Novel Strategies): Innovations leverage viral antigens for precision therapy. Therapeutic vaccines (e.g., nanoparticles) are uptake by DCs to prime HPV-specific CD4+ follicular helper T cells (TFH) and CD8+ resident memory T cells (Trm). Adoptive cell therapies, such as TCR-engineered T cells (TCR-T), are designed to specifically target the E7 antigen. The overall microenvironment is characterized by increased TILs, classifying it as an immunologically “hot” tumor
